EC 1.1.1.34: hydroxymethylglutaryl-CoA reductase (NADPH) (BRENDA) (part 9 of 9)

Protein in Wallemia ichthyophaga: EXF 994 [Vaupotic 2008]
Natural substrates and products in Wallemia ichthyophaga: D-3-hydroxy-3-methylglutaryl-CoA + NADPH -> mevalonate + CoA + NADP+ [Vaupotic 2008]
Metals and ions in Wallemia ichthyophaga: NaCl (specific HMGR activity is responsive to changes in NaCl concentrations. Minimal activity under optimal conditions and an increase in HMGR activities and protein levels under hyposaline and hypersaline conditions. HMGR activity is crucial for halotolerance as well as for the changes in protein prenylation in response to changing salinity) [Vaupotic 2008]
Names used in Wallemia ichthyophaga: HMG-CoA reductase [Vaupotic 2008]; HMGR [Vaupotic 2008]

Protein in Brassica oleracea: cauliflower [Ball 1994]
Natural substrates and products in Brassica oleracea: 3-hydroxy-3-methylglutaryl-CoA + NADPH -> (R)-mevalonate + CoA + NADP+ [Ball 1994]
Cofactors in Brassica oleracea: NADPH [Ball 1994]
Post-translational modification in Brassica oleracea: phosphoprotein (activity is regulated by phosphorylation and dephosphorylation) [Ball 1994]

Protein in Saccharolobus solfataricus P2: SSO0259 (Q980N1) [Bochar 1997]
Natural substrates and products in Saccharolobus solfataricus P2: 3-hydroxy-3-methylglutaryl-CoA + NADPH -> (R)-mevalonate + CoA + NADP+ [Bochar 1997]
Substrates and products in Saccharolobus solfataricus P2: 3-hydroxy-3-methylglutaryl-CoA + NADPH -> (R)-mevalonate + CoA + NADP+ (substrate is (S)-isomer of HMG-CoA) [Bochar 1997]; no substrate: NADH [Bochar 1997]

Protein in Yarrowia lipolytica: YALI0_E04807g (Q6C704) [Kildegaard 2017]
Application in Yarrowia lipolytica: nutrition (engineering of Yarrowia lipolytica for de novo production of the food and feed additive astaxanthin by fermentation. The astaxanthin-producing Yarrowia lipolytica shows great promise for employment in biological astaxanthin production. The genes for beta-carotene biosynthesis: bi-functional phytoene synthase/lycopene cyclase (crtYB) and phytoene desaturase (crtI) from Xanthophyllomyces dendrorhousa are introduced. The activities of 3-hydroxy-3-methylglutaryl-coenzyme A reductase (HMG1) and geranylgeranyl diphosphate synthase (GGS1/crtE) in the best producing strain are optimized. Downregulation of the competing squalene synthase SQS1 increases the beta-carotene titer. Then a beta-carotene ketolase (crtW) from Paracoccus sp. N81106 and hydroxylase (crtZ) from Pantoea ananatis are introduced to convert beta-carotene into astaxanthin. The constructed strain accumulates 10.4 mg/l of astaxanthin but also accumulates astaxanthin biosynthesis intermediates, 5.7 mg/l canthaxanthin, and 35.3 mg/l echinenone. The copy numbers of crtZ and crtW are optimized to obtain 3.5 mg/g dry cell weight (54.6 mg/l) of astaxanthin in a microtiter plate cultivation) [Kildegaard 2017]
Names used in Yarrowia lipolytica: 3-hydroxy-3-methylglutaryl-coenzyme A reductase [Kildegaard 2017]; HMG1 [Kildegaard 2017]

Protein in Mus musculus C57/BL6J: C57BL/6J mice [Schiefelbein 2008]
Natural substrates and products in Mus musculus C57/BL6J: hydroxymethylglutaryl-CoA + NADPH + H+ -> mevalonate + NADP+ + CoA [Schiefelbein 2008]; biphasic regulation of HMG-CoA reductase expression and activity during wound healing and its functional role in the control of keratinocyte angiogenic and proliferative responses, overview [Schiefelbein 2008]

Protein in Haloferax volcanii DSM 3757: hmgA (Q59468) [Bischoff 1997]
Substrates and products in Haloferax volcanii DSM 3757: (R)-mevaldehyde + NADPH + H+ -> (R)-mevalonate + NADP+ (second step of the reaction) [Bischoff 1997]; (S)-3-hydroxy-3-methylglutaryl-CoA + 2 NADPH + 2 H+ -> (R)-mevalonate + CoA + 2 NADP+ (overall reaction) [Bischoff 1997]

Protein in Leishmania donovani MHOM/80/IN/Dd8: I7CKJ5 [Dinesh 2014]
Natural substrates and products in Leishmania donovani MHOM/80/IN/Dd8: (R)-mevalonate + CoA + 2 NADP+ <=> (S)-3-hydroxy-3-methylglutaryl-CoA + 2 NADPH + 2 H+ [Dinesh 2014]
Substrates and products in Leishmania donovani MHOM/80/IN/Dd8: (R,S)-3-hydroxy-3-methylglutaryl-CoA + 2 NADPH + 2 H+ <=> (R)-mevalonate + CoA + 2 NADP+ [Dinesh 2014]

Protein in Aspergillus amstelodami MZKI A561: MZKI A561 [Vaupotic 2008]
Natural substrates and products in Aspergillus amstelodami MZKI A561: D-3-hydroxy-3-methylglutaryl-CoA + NADPH -> mevalonate + CoA + NADP+ [Vaupotic 2008]

Protein in Aureobasidium pullulans MZKI B802: MZKI B802 [Vaupotic 2008]
Natural substrates and products in Aureobasidium pullulans MZKI B802: D-3-hydroxy-3-methylglutaryl-CoA + NADPH -> mevalonate + CoA + NADP+ [Vaupotic 2008]

Protein in Debaryomyces hansenii CBS 767: CBS 767 [Vaupotic 2008]
Natural substrates and products in Debaryomyces hansenii CBS 767: D-3-hydroxy-3-methylglutaryl-CoA + NADPH -> mevalonate + CoA + NADP+ [Vaupotic 2008]

Protein in Hortaea werneckii MZKI B736: MZKI B736 [Vaupotic 2008]
Natural substrates and products in Hortaea werneckii MZKI B736: D-3-hydroxy-3-methylglutaryl-CoA + NADPH -> mevalonate + CoA + NADP+ [Vaupotic 2008]

Protein in Neophaeotheca triangularis MZKI B741: MZKI B741 [Vaupotic 2008]
Natural substrates and products in Neophaeotheca triangularis MZKI B741: D-3-hydroxy-3-methylglutaryl-CoA + NADPH -> mevalonate + CoA + NADP+ [Vaupotic 2008]

Protein in Saccharomyces cerevisiae MZKI K86: MZKI K86 [Vaupotic 2008]
Natural substrates and products in Saccharomyces cerevisiae MZKI K86: D-3-hydroxy-3-methylglutaryl-CoA + NADPH -> mevalonate + CoA + NADP+ [Vaupotic 2008]

Protein in Trimmatostroma salinum MZKI B734: MZKI B734 [Vaupotic 2008]
Natural substrates and products in Trimmatostroma salinum MZKI B734: D-3-hydroxy-3-methylglutaryl-CoA + NADPH -> mevalonate + CoA + NADP+ [Vaupotic 2008]

Protein in Wallemia ichthyophaga EXF 994: EXF 994 [Vaupotic 2008]
Natural substrates and products in Wallemia ichthyophaga EXF 994: D-3-hydroxy-3-methylglutaryl-CoA + NADPH -> mevalonate + CoA + NADP+ [Vaupotic 2008]

Protein in Lactococcus lactis NZ9000: studied in [Song 2012]
Natural substrates and products in Lactococcus lactis NZ9000: (S)-3-hydroxy-3-methylglutaryl-CoA + 2 NADPH + 2 H+ -> (R)-mevalonate + CoA + 2 NADP+ [Song 2012]

Protein in [Candida] glabrata CBS138: studied in [Andrade-Pavon 2019]
Natural substrates and products in [Candida] glabrata CBS138: (S)-3-hydroxy-3-methylglutaryl-CoA + 2 NADPH + 2 H+ -> (R)-mevalonate + CoA + 2 NADP+ [Andrade-Pavon 2019]

Natural substrates and products in Rattus norvegicus Wistar: 3-hydroxy-3-methylglutaryl-CoA + NADPH -> (R)-mevalonate + CoA + NADP+ [Ingebritsen 1981]

Protein in Rattus norvegicus Sprague-Dawley: Sprague-Dawley [Shin 2005, Pallottini 2006a]

References:
[Ingebritsen 1981] Ingebritsen, T.S.; Parker, R.A.; Gibson, D.M. Regulation of liver hydroxymethylglutaryl-CoA reductase by a bicyclic phosphorylation system (1981), J. Biol. Chem., 256, 1138-1144.
[Ball 1994] Ball, K.L.; Dale, S.; Weekes, J.; Hardie, D.G. Biochemical characterization of two forms of 3-hydroxy-3-methylglutaryl-CoA reductase kinase from cauliflower (Brassica oleracea) (1994), Eur. J. Biochem., 219, 743-750.
[Bochar 1997] Bochar, D.A.; Brown, J.R.; Doolittle, W.F.; Klenk, H.P.; Lam, W.; Schenk, M.E.; Stauffacher, C.V.; Rodwell, V.W. 3-Hydroxy-3-methylglutaryl coenzyme A reductase of Sulfolobus solfataricus: DNA sequence, phylogeny, expression in Escherichia coli of the hmgA gene, and purification and kinetic properties of the gene product (1997), J. Bacteriol., 179, 3632-3638.
[Shin 2005] Shin, Y.; Vaziri, N.D.; Willekes, N.; Kim, C.H.; Joles, J.A. Effects of gender on hepatic HMG-CoA reductase, cholesterol 7alpha-hydroxylase, and LDL receptor in hereditary analbuminemia (2005), Am. J. Physiol. Endocrinol. Metab., 289, E993-E998.
[Pallottini 2006a] Pallottini, V.; Martini, C.; Cavallini, G.; Donati, A.; Bergamini, E.; Notarnicola, M.; Caruso, M.G.; Trentalance, A. Modified HMG-CoA reductase and LDLr regulation is deeply involved in age-related hypercholesterolemia (2006), J. Cell. Biochem., 98, 1044-1053.
[Schiefelbein 2008] Schiefelbein, D.; Goren, I.; Fisslthaler, B.; Schmidt, H.; Geisslinger, G.; Pfeilschifter, J.; Frank, S. Biphasic regulation of HMG-CoA reductase expression and activity during wound healing and its functional role in the control of keratinocyte angiogenic and proliferative responses (2008), J. Biol. Chem., 283, 15479-15490.
[Vaupotic 2008] Vaupotic, T.; Veranic, P.; Petrovic, U.; Gunde-Cimerman, N.; Plemenitas, A. HMG-CoA reductase is regulated by environmental salinity and its activity is essential for halotolerance in halophilic fungi (2008), Stud. Mycol., 61, 61-66.
[Song 2012] Song, A.A.; Abdullah, J.O.; Abdullah, M.P.; Shafee, N.; Othman, R.; Tan, E.F.; Noor, N.M.; Raha, A.R. Overexpressing 3-hydroxy-3-methylglutaryl coenzyme A reductase (HMGR) in the lactococcal mevalonate pathway for heterologous plant sesquiterpene production (2012), PLoS ONE, 7, e52444.
[Bischoff 1997] Bischoff, K.M.; Rodwell, V.W. 3-Hydroxy-3-methylglutaryl-coenzyme A reductase of Haloferax volcanii: role of histidine 398 and attenuation of activity by introduction of negative charge at position 404 (1997), Protein Sci., 6, 156-161.
[Dinesh 2014] Dinesh, N.; Pallerla, D.S.R.; Kaur, P.K.; Babu, N.K.; Singh, S. Exploring Leishmania donovani 3-hydroxy-3-methylglutaryl coenzyme A reductase (HMGR) as a potential drug target by biochemical, biophysical and inhibition studies (2014), Microb. Pathog., 66, 14-23.
[Kildegaard 2017] Kildegaard, K.R.; Adiego-Perez, B.; Domenech Belda, D.; Khangura, J.K.; Holkenbrink, C.; Borodina, I. Engineering of Yarrowia lipolytica for production of astaxanthin (2017), Synth. Syst. Biotechnol., 2, 287-294 .
[Andrade-Pavon 2019] Andrade-Pavon, D.; Ortiz-Alvarez, J.; Sanchez-Sandoval, E.; Tamariz, J.; Hernandez-Rodriguez, C.; Ibarra, J.A.; Villa-Tanaca, L. Inhibition of recombinant enzyme 3-hydroxy-3-methylglutaryl-CoA reductase from Candida glabrata by alpha-asarone-based synthetic compounds as antifungal agents (2019), J. Biotechnol., 292, 64-67 .